Organism: Homo sapiens

Ligands in cell-cell communication lists:
IL4 (Interleukin-4): listed by Baccin 2019 (via LIANA), CellTalkDB, Cellinker (via LIANA), EMBRACE (via LIANA), LIANA consensus, LRdb, NicheNet v2, OmniPath ligrecextra, Ramilowski 2015, connectomeDB2020, iTALK; secreted ligand; literature supported; cytokine; PMID 7963560
IL2 (Interleukin-2): listed by CellTalkDB, Cellinker (via LIANA), EMBRACE (via LIANA), LIANA consensus, LRdb, NicheNet v2, OmniPath ligrecextra, Ramilowski 2015, connectomeDB2020, iTALK; secreted ligand; literature supported; cytokine; PMID 7963560
CD2 (T-cell surface antigen CD2): listed by Cellinker (via LIANA), NicheNet v2
CD40LG (CD40 ligand): listed by Cellinker (via LIANA), LIANA consensus
GGT1 (Glutathione hydrolase 1 proenzyme): listed by Cellinker (via LIANA), NicheNet v2
HLA-DRA (HLA class II histocompatibility antigen, DR alpha chain): listed by Cellinker (via LIANA), NicheNet v2
HLA-DRB1 (HLA class II histocompatibility antigen, DRB1 beta chain): listed by Cellinker (via LIANA), NicheNet v2
HLA-C (HLA class I histocompatibility antigen, C alpha chain): listed by Cellinker (via LIANA)
MS4A1 (B-lymphocyte antigen CD20): listed by Cellinker (via LIANA)

Receptor: CD53
Protein name: Leukocyte surface antigen CD53